BioModels BIOMD0000000511: Kerkhoven2013 - Glycolysis and Pentose Phosphate Pathway in T.brucei - MODEL D (with ATP:ADP antiporter)

Organism: Trypanosoma brucei
Publication: PMID 24339766
Annotated as: GO:0006098, GO:0006096

Kerkhoven2013 - Glycolysis and Pentose Phosphate Pathway in T.brucei - MODEL D (with ATP:ADP antiporter)
There are six models (Model A, B, C, C-fruc, D, D-fruc) described in the paper. Model A ( BIOMD0000000513 ) is the model developed originally by Achar et al. (2012) ( BIOMD0000000428 ), which describes glycolysis in T.brucei. This glycolysis model is extended to include pentose phosphate pathway (PPP), which is Model B (( BIOMD0000000514 ). Model B is further extended to include glycosomal ribokinase, leading to Model C ( BIOMD0000000510 ). Model D ( BIOMD0000000511 ) is again an extension of Model B, which includes an ATP:ADP antiporter. Model C-fruc ( BIOMD0000000515 ) and Model D-fruc ( BIOMD0000000516 ) are extensions of Model C and D, respectively, which includes fructose transporter and its subsequent utilizing reactions. This model correspond to Model D of the paper.
This model is described in the article:
Handling uncertainty in dynamic models: the pentose phosphate pathway in Trypanosoma brucei.
Kerkhoven EJ, Achcar F, Alibu VP, Burchmore RJ, Gilbert IH, Trybiło M, Driessen NN, Gilbert D, Breitling R, Bakker BM, Barrett MP.
PLoS Comput Biol. 2013 Dec;9(12):e1003371.
Abstract:
Dynamic models of metabolism can be useful in identifying potential drug targets, especially in unicellular organisms. A model of glycolysis in the causative agent of human African trypanosomiasis, Trypanosoma brucei, has already shown the utility of this approach. Here we add the pentose phosphate pathway (PPP) of T. brucei to the glycolytic model. The PPP is localized to both the cytosol and the glycosome and adding it to the glycolytic model without further adjustments leads to a draining of the essential bound-phosphate moiety within the glycosome. This phosphate "leak" must be resolved for the model to be a reasonable representation of parasite physiology. Two main types of theoretical solution to the problem could be identified: (i) including additional enzymatic reactions in the glycosome, or (ii) adding a mechanism to transfer bound phosphates between cytosol and glycosome. One example of the first type of solution would be the presence of a glycosomal ribokinase to regenerate ATP from ribose 5-phosphate and ADP. Experimental characterization of ribokinase in T. brucei showed that very low enzyme levels are sufficient for parasite survival, indicating that other mechanisms are required in controlling the phosphate leak. Examples of the second type would involve the presence of an ATP:ADP exchanger or recently described permeability pores in the glycosomal membrane, although the current absence of identified genes encoding such molecules impedes experimental testing by genetic manipulation. Confronted with this uncertainty, we present a modeling strategy that identifies robust predictions in the context of incomplete system characterization. We illustrate this strategy by exploring the mechanism underlying the essential function of one of the PPP enzymes, and validate it by confirming the model predictions experimentally.

Compartments: cytosol (size 5.4549) GO:0005829; glycosome (size 0.2451) GO:0020015; default (size 1) GO:0005623

Species
- _2PGA_c: in cytosol; initial 0.1; PubChem 59
- ATP_c: in cytosol; initial 0.3417; CHEBI:15422
- DHAP_c: in cytosol; initial 2.23133; CHEBI:57642
- ATP_g: in glycosome; initial 0.2405; CHEBI:15422
- DHAP_g: in glycosome; initial 8.48313; CHEBI:57622
- ADP_g: in glycosome; initial 1.519; CHEBI:16761
- Glc6P_g: in glycosome; initial 0.5; CHEBI:4170
- ADP_c: in cytosol; initial 1.3165; CHEBI:16761
- _3PGA_c: in cytosol; initial 0.1; CHEBI:17794
- Fru6P_g: in glycosome; initial 0.5; PubChem 444848
- Pi_g: in glycosome; initial 0; fixed; CHEBI:28874
- O2_c: in default; initial 1; fixed; CHEBI:15379
- NADP_c: in cytosol; initial 0.1; CHEBI:18009
- NADP_g: in glycosome; initial 0.1; CHEBI:18009
- _6PG_g: in glycosome; initial 0.0841958; CHEBI:48928
- CO2_c: in cytosol; initial 0; fixed; CHEBI:16526
- Rul5P_c: in cytosol; initial 0.41282; CHEBI:58121
- _6PG_c: in cytosol; initial 0.0841958; CHEBI:48928
- Rul5P_g: in glycosome; initial 0.41282; CHEBI:58121
- Glc6P_c: in cytosol; initial 0.5; CHEBI:4170
- Rib5P_c: in cytosol; initial 0.01; fixed; CHEBI:58273
- _13BPGA_g: in glycosome; initial 0.5; PubChem 683
- Glc_c: in cytosol; initial 0.1; CHEBI:17234
- Rib5P_g: in glycosome; initial 0.01; fixed; CHEBI:58273
- Glc_g: in glycosome; initial 0.1; CHEBI:17234
- Glc_e: in default; initial 5; fixed; CHEBI:17234
- NADPH_g: in glycosome; initial 3.9; CHEBI:16474
- NADPH_c: in cytosol; initial 3.9; CHEBI:16474
- Pyr_c: in cytosol; initial 10; CHEBI:15361
- Pyr_e: in default; initial 0; fixed; CHEBI:15361
- NAD_g: in glycosome; initial 2; CHEBI:13389
- Fru16BP_g: in glycosome; initial 10; CHEBI:40595
- GA3P_g: in glycosome; initial 2.5; CHEBI:17138
- Gly_e: in default; initial 0; fixed; CHEBI:17754
- TSH2_c: in cytosol; initial 0.01; CHEBI:35490
- CO2_g: in glycosome; initial 0; fixed; CHEBI:16526
- Gly3P_c: in cytosol; initial 2.76867; CHEBI:14336
- Gly3P_g: in glycosome; initial 10.5169; CHEBI:14336
- _6PGL_c: in cytosol; initial 0.0795278; UniProt Q9GRG6
- TS2_c: in cytosol; initial 0.37; CHEBI:17842
- _6PGL_g: in glycosome; initial 0.0795278; UniProt Q9GRG6
- PEP_c: in cytosol; initial 1; CHEBI:18021
- AMP_g: in glycosome; initial 4.2405; CHEBI:16027
- _3PGA_g: in glycosome; initial 0.1; CHEBI:17794
- AMP_c: in cytosol; initial 2.2418; CHEBI:16027
- NADH_g: in glycosome; initial 2; CHEBI:16908

Reactions
1. TPI_g: DHAP_g <=> GA3P_g
   modifiers: DHAP_g, GA3P_g
   rate = v1sub1prod(TPI_g_Vmax, TPI_g_Keq, DHAP_g, TPI_g_KmDHAP, GA3P_g, TPI_g_KmGA3P)
   with TPI_g_Vmax = 999.3, TPI_g_Keq = 0.046, TPI_g_KmDHAP = 1.2, TPI_g_KmGA3P = 0.25
2. PYK_c: PEP_c + ADP_c <=> Pyr_c + ATP_c
   modifiers: ADP_c, Pyr_c, ATP_c, PEP_c
   rate = PYK_c_Vmax * ADP_c * (1 - Pyr_c * ATP_c / (PYK_c_Keq * PEP_c * ADP_c)) * (PEP_c / (PYK_c_KmPEP * (1 + ADP_c / PYK_c_KiADP + ATP_c / PYK_c_KiATP)))^PYK_c_n / (PYK_c_KmADP * (1 + (PEP_c / (PYK_c_KmPEP * (1 + ADP_c / PYK_c_KiADP + ATP_c / PYK_c_KiATP)))^PYK_c_n + Pyr_c / PYK_c_KmPyr) * (1 + ADP_c / PYK_c_KmADP + ATP_c / PYK_c_KmATP))
   with PYK_c_Vmax = 1020, PYK_c_KmPEP = 0.34, PYK_c_KiATP = 0.57, PYK_c_KiADP = 0.64, PYK_c_n = 2.5, PYK_c_KmADP = 0.114, PYK_c_Keq = 10800, PYK_c_KmPyr = 50, PYK_c_KmATP = 15
3. PFK_g: ATP_g + Fru6P_g <=> Fru16BP_g + ADP_g
   modifiers: Fru6P_g, ATP_g, Fru16BP_g, ADP_g
   rate = PFK_g_Vmax * PFK_g_Ki1 * Fru6P_g * ATP_g * (1 - Fru16BP_g * ADP_g / (PFK_g_Keq * Fru6P_g * ATP_g)) / (PFK_g_KmFru6P * PFK_g_KmATP * (Fru16BP_g + PFK_g_Ki1) * (PFK_g_KsATP / PFK_g_KmATP + Fru6P_g / PFK_g_KmFru6P + ATP_g / PFK_g_KmATP + ADP_g / PFK_g_KmADP + Fru16BP_g * ADP_g / (PFK_g_KmADP * PFK_g_Ki2) + Fru6P_g * ATP_g / (PFK_g_KmFru6P * PFK_g_KmATP)))
   with PFK_g_Vmax = 1708, PFK_g_Ki1 = 15.8, PFK_g_KmFru6P = 0.999, PFK_g_KmATP = 0.0648, PFK_g_Keq = 1035, PFK_g_KsATP = 0.0393, PFK_g_KmADP = 1, PFK_g_Ki2 = 10.7
4. G6PDH_g: Glc6P_g + NADP_g <=> _6PGL_g + NADPH_g
   modifiers: Glc6P_g, NADP_g, _6PGL_g, NADPH_g
   rate = v2sub2prod(G6PDH_g_Vmax, G6PDH_g_Keq, Glc6P_g, G6PDH_g_KmGlc6P, NADP_g, G6PDH_g_KmNADP, _6PGL_g, G6PDH_g_Km6PGL, NADPH_g, G6PDH_g_KmNADPH)
   with G6PDH_g_Vmax = 8.4, G6PDH_g_Keq = 5.02, G6PDH_g_KmGlc6P = 0.058, G6PDH_g_KmNADP = 0.0094, G6PDH_g_Km6PGL = 0.04, G6PDH_g_KmNADPH = 0.0001
5. PGAM_c: _3PGA_c <=> _2PGA_c
   modifiers: _3PGA_c, _2PGA_c
   rate = v1sub1prod(PGAM_c_Vmax, PGAM_c_Keq, _3PGA_c, PGAM_c_Km3PGA, _2PGA_c, PGAM_c_Km2PGA)
   with PGAM_c_Vmax = 225, PGAM_c_Keq = 0.17, PGAM_c_Km3PGA = 0.15, PGAM_c_Km2PGA = 0.16
6. PyrT_c: Pyr_c => Pyr_e
   modifier: Pyr_c
   rate = v1sub(PyrT_c_Vmax, Pyr_c, PyrT_c_KmPyr)
   with PyrT_c_Vmax = 230, PyrT_c_KmPyr = 1.96
7. G6PDH_c: Glc6P_c + NADP_c <=> NADPH_c + _6PGL_c
   modifiers: Glc6P_c, NADP_c, _6PGL_c, NADPH_c
   rate = v2sub2prod(G6PDH_c_Vmax, G6PDH_c_Keq, Glc6P_c, G6PDH_c_KmGlc6P, NADP_c, G6PDH_c_KmNADP, _6PGL_c, G6PDH_c_Km6PGL, NADPH_c, G6PDH_c_KmNADPH)
   with G6PDH_c_Vmax = 8.4, G6PDH_c_Keq = 5.02, G6PDH_c_KmGlc6P = 0.058, G6PDH_c_KmNADP = 0.0094, G6PDH_c_Km6PGL = 0.04, G6PDH_c_KmNADPH = 0.0001
8. ENO_c: _2PGA_c <=> PEP_c
   modifiers: _2PGA_c, PEP_c
   rate = v1sub1prod(ENO_c_Vmax, ENO_c_Keq, _2PGA_c, ENO_c_Km2PGA, PEP_c, ENO_c_KmPEP)
   with ENO_c_Vmax = 598, ENO_c_Keq = 4.17, ENO_c_Km2PGA = 0.054, ENO_c_KmPEP = 0.24
9. HXK_g: ATP_g + Glc_g <=> Glc6P_g + ADP_g
   modifiers: Glc_g, ATP_g, Glc6P_g, ADP_g
   rate = v2sub2prod(HXK_g_Vmax, HXK_g_Keq, Glc_g, HXK_g_KmGlc, ATP_g, HXK_g_KmATP, Glc6P_g, HXK_g_KmGlc6P, ADP_g, HXK_g_KmADP)
   with HXK_g_Vmax = 1774.68, HXK_g_Keq = 759, HXK_g_KmGlc = 0.1, HXK_g_KmATP = 0.116, HXK_g_KmGlc6P = 2.7, HXK_g_KmADP = 0.126
10. _3PGAT_g: _3PGA_g <=> _3PGA_c
   modifiers: _3PGA_g, _3PGA_c
   rate = mass_action_rev(_3PGAT_g_k, _3PGA_g, _3PGAT_g_k, _3PGA_c)
   with _3PGAT_g_k = 250
11. NADPHu_c: NADPH_c => NADP_c
   modifier: NADPH_c
   rate = mass_action_irrev(NADPHu_c_k, NADPH_c)
   with NADPHu_c_k = 2
12. HXK_c: Glc_c + ATP_c <=> Glc6P_c + ADP_c
   modifiers: Glc_c, ATP_c, Glc6P_c, ADP_c
   rate = v2sub2prod(HXK_c_Vmax, HXK_c_Keq, Glc_c, HXK_c_KmGlc, ATP_c, HXK_c_KmATP, Glc6P_c, HXK_c_KmGlc6P, ADP_c, HXK_c_KmADP)
   with HXK_c_Vmax = 154.32, HXK_c_Keq = 759, HXK_c_KmGlc = 0.1, HXK_c_KmATP = 0.116, HXK_c_KmGlc6P = 2.7, HXK_c_KmADP = 0.126
13. NADPHu_g: NADPH_g => NADP_g
   modifier: NADPH_g
   rate = mass_action_irrev(NADPHu_g_k, NADPH_g)
   with NADPHu_g_k = 2
14. AK_c: 2 ADP_c <=> AMP_c + ATP_c
   modifiers: ADP_c, AMP_c, ATP_c
   rate = vAK(ADP_c, AMP_c, ATP_c, AK_c_k1, AK_c_k2)
   with AK_c_k1 = 480, AK_c_k2 = 1000
15. G6PP_c: Glc6P_c <=> Glc_c
   modifiers: Glc6P_c, Glc_c
   rate = v1sub1prod(G6PP_c_Vmax, G6PP_c_Keq, Glc6P_c, G6PP_c_KmGlc6P, Glc_c, G6PP_c_KmGlc)
   with G6PP_c_Vmax = 28, G6PP_c_Keq = 263, G6PP_c_KmGlc6P = 5.6, G6PP_c_KmGlc = 5.6
16. _6PGDH_g: _6PG_g + NADP_g <=> Rul5P_g + CO2_g + NADPH_g
   modifiers: _6PG_g, NADP_g, Rul5P_g, NADPH_g
   rate = v2sub2prod(_6PGDH_g_Vmax, _6PGDH_g_Keq, _6PG_g, _6PGDH_g_Km6PG, NADP_g, _6PGDH_g_KmNADP, Rul5P_g, _6PGDH_g_KmRul5P, NADPH_g, _6PGDH_g_KmNADPH)
   with _6PGDH_g_Vmax = 10.6, _6PGDH_g_Keq = 47, _6PGDH_g_Km6PG = 0.0035, _6PGDH_g_KmNADP = 0.001, _6PGDH_g_KmRul5P = 0.03, _6PGDH_g_KmNADPH = 0.0006
17. PGI_g: Glc6P_g <=> Fru6P_g
   modifiers: _6PG_g (lowers the rate), Glc6P_g, Fru6P_g
   rate = PGI_g_Vmax * Glc6P_g * (1 - Fru6P_g / (PGI_g_Keq * Glc6P_g)) / (PGI_g_KmGlc6P * (1 + Glc6P_g / PGI_g_KmGlc6P + Fru6P_g / PGI_g_KmFru6P + _6PG_g / PGI_g_Ki6PG))
   with PGI_g_Vmax = 1305, PGI_g_KmGlc6P = 0.4, PGI_g_Keq = 0.457, PGI_g_KmFru6P = 0.12, PGI_g_Ki6PG = 0.14
18. AK_g: 2 ADP_g <=> AMP_g + ATP_g
   modifiers: ADP_g, AMP_g, ATP_g
   rate = vAK(ADP_g, AMP_g, ATP_g, AK_g_k1, AK_g_k2)
   with AK_g_k1 = 480, AK_g_k2 = 1000
19. TOX_c: TSH2_c => TS2_c
   modifier: TSH2_c
   rate = mass_action_irrev(TOX_c_k, TSH2_c)
   with TOX_c_k = 2
20. GDA_g: Gly3P_g + DHAP_c <=> Gly3P_c + DHAP_g
   modifiers: Gly3P_g, DHAP_c, Gly3P_c, DHAP_g
   rate = Gly3P_g * GDA_g_k * DHAP_c - Gly3P_c * GDA_g_k * DHAP_g
   with GDA_g_k = 600
21. ATPT_g: ADP_g + ATP_c <=> ATP_g + ADP_c
   modifiers: ADP_g, ATP_c, ADP_c, ATP_g
   rate = v2sub2prod(ATPT_g_Vmax, ATPT_g_Keq, ADP_g, ATPT_g_KmADP, ATP_c, ATPT_g_KmATP, ADP_c, ATPT_g_KmADP, ATP_g, ATPT_g_KmATP)
   with ATPT_g_Vmax = 1.5, ATPT_g_Keq = 1, ATPT_g_KmADP = 0.02, ATPT_g_KmATP = 0.02
22. PGL_c: _6PGL_c <=> _6PG_c
   modifiers: _6PGL_c, _6PG_c
   rate = PGL_c_k * cytosol * (_6PGL_c - _6PG_c / PGL_c_Keq) + v1sub1prod(PGL_c_Vmax, PGL_c_Keq, _6PGL_c, PGL_c_Km6PGL, _6PG_c, PGL_c_Km6PG)
   with PGL_c_Vmax = 28, PGL_c_Keq = 20000, PGL_c_Km6PGL = 0.05, PGL_c_Km6PG = 0.05, PGL_c_k = 0.055
23. _6PGDH_c: NADP_c + _6PG_c <=> CO2_c + NADPH_c + Rul5P_c
   modifiers: _6PG_c, NADP_c, Rul5P_c, NADPH_c
   rate = v2sub2prod(_6PGDH_c_Vmax, _6PGDH_c_Keq, _6PG_c, _6PGDH_c_Km6PG, NADP_c, _6PGDH_c_KmNADP, Rul5P_c, _6PGDH_c_KmRul5P, NADPH_c, _6PGDH_c_KmNADPH)
   with _6PGDH_c_Vmax = 10.6, _6PGDH_c_Keq = 47, _6PGDH_c_Km6PG = 0.0035, _6PGDH_c_KmNADP = 0.001, _6PGDH_c_KmRul5P = 0.03, _6PGDH_c_KmNADPH = 0.0006
24. PPI_c: Rul5P_c <=> Rib5P_c
   modifiers: Rul5P_c, Rib5P_c
   rate = v1sub1prod(PPI_c_Vmax, PPI_c_Keq, Rul5P_c, PPI_c_KmRul5P, Rib5P_c, PPI_c_KmRib5P)
   with PPI_c_Vmax = 72, PPI_c_Keq = 5.6, PPI_c_KmRul5P = 1.4, PPI_c_KmRib5P = 4
25. PPI_g: Rul5P_g <=> Rib5P_g
   modifiers: Rul5P_g, Rib5P_g
   rate = v1sub1prod(PPI_g_Vmax, PPI_g_Keq, Rul5P_g, PPI_g_KmRul5P, Rib5P_g, PPI_g_KmRib5P)
   with PPI_g_Vmax = 72, PPI_g_Keq = 5.6, PPI_g_KmRul5P = 1.4, PPI_g_KmRib5P = 4
26. GlcT_g: Glc_c <=> Glc_g
   modifiers: Glc_c, Glc_g
   rate = mass_action_rev(GlcT_g_k1, Glc_c, GlcT_g_k2, Glc_g)
   with GlcT_g_k1 = 250000, GlcT_g_k2 = 250000
27. GlcT_c: Glc_e <=> Glc_c
   modifiers: Glc_e, Glc_c
   rate = GlcT_c_Vmax * (Glc_e - Glc_c) / (GlcT_c_KmGlc + Glc_e + Glc_c + GlcT_c_alpha * Glc_e * Glc_c / GlcT_c_KmGlc)
   with GlcT_c_Vmax = 111.7, GlcT_c_KmGlc = 1, GlcT_c_alpha = 0.75
28. PGL_g: _6PGL_g <=> _6PG_g
   modifiers: _6PGL_g, _6PG_g
   rate = glycosome * PGL_g_k * (_6PGL_g - _6PG_g / PGL_g_Keq) + v1sub1prod(PGL_g_Vmax, PGL_g_Keq, _6PGL_g, PGL_g_Km6PGL, _6PG_g, PGL_g_Km6PG)
   with PGL_g_Vmax = 5, PGL_g_Keq = 20000, PGL_g_Km6PGL = 0.05, PGL_g_Km6PG = 0.05, PGL_g_k = 0.055
29. TR_c: TS2_c + NADPH_c <=> NADP_c + TSH2_c
   modifiers: TS2_c, NADPH_c, TSH2_c, NADP_c
   rate = v2sub2prod(TR_c_Vmax, TR_c_Keq, TS2_c, TR_c_KmTS2, NADPH_c, TR_c_KmNADPH, TSH2_c, TR_c_KmTSH2, NADP_c, TR_c_KmNADP)
   with TR_c_Vmax = 252, TR_c_Keq = 434, TR_c_KmTS2 = 0.0069, TR_c_KmNADPH = 0.00077, TR_c_KmTSH2 = 0.0018, TR_c_KmNADP = 0.081
30. PGK_g: _13BPGA_g + ADP_g <=> _3PGA_g + ATP_g
   modifiers: _13BPGA_g, ADP_g, _3PGA_g, ATP_g
   rate = v2sub2prod(PGK_g_Vmax, PGK_g_Keq, _13BPGA_g, PGK_g_Km13BPGA, ADP_g, PGK_g_KmADP, _3PGA_g, PGK_g_Km3PGA, ATP_g, PGK_g_KmATP)
   with PGK_g_Vmax = 2862, PGK_g_Keq = 3377, PGK_g_Km13BPGA = 0.003, PGK_g_KmADP = 0.1, PGK_g_Km3PGA = 1.62, PGK_g_KmATP = 0.29
31. G3PDH_g: NADH_g + DHAP_g <=> Gly3P_g + NAD_g
   modifiers: DHAP_g, NADH_g, Gly3P_g, NAD_g
   rate = v2sub2prod(G3PDH_g_Vmax, G3PDH_g_Keq, DHAP_g, G3PDH_g_KmDHAP, NADH_g, G3PDH_g_KmNADH, Gly3P_g, G3PDH_g_KmGly3P, NAD_g, G3PDH_g_KmNAD)
   with G3PDH_g_Vmax = 465, G3PDH_g_Keq = 17085, G3PDH_g_KmDHAP = 0.1, G3PDH_g_KmNADH = 0.01, G3PDH_g_KmGly3P = 2, G3PDH_g_KmNAD = 0.4
32. ATPu_c: ATP_c => ADP_c
   modifiers: ATP_c, ADP_c
   rate = ATPu_c_k * ATP_c / ADP_c
   with ATPu_c_k = 50
33. GK_g: Gly3P_g + ADP_g <=> Gly_e + ATP_g
   modifiers: Gly3P_g, ADP_g, Gly_e, ATP_g
   rate = v2sub2prod(GK_g_Vmax, GK_g_Keq, Gly3P_g, GK_g_KmGly3P, ADP_g, GK_g_KmADP, Gly_e, GK_g_KmGly, ATP_g, GK_g_KmATP)
   with GK_g_Vmax = 200, GK_g_Keq = 0.000837, GK_g_KmGly3P = 3.83, GK_g_KmADP = 0.56, GK_g_KmGly = 0.44, GK_g_KmATP = 0.24
34. ALD_g: Fru16BP_g <=> GA3P_g + DHAP_g
   modifiers: ATP_g (lowers the rate), ADP_g (lowers the rate), AMP_g (lowers the rate), Fru16BP_g, GA3P_g, DHAP_g
   rate = ALD_g_Vmax * Fru16BP_g * (1 - GA3P_g * DHAP_g / (Fru16BP_g * ALD_g_Keq)) / (ALD_g_KmFru16BP * (1 + ATP_g / ALD_g_KiATP + ADP_g / ALD_g_KiADP + AMP_g / ALD_g_KiAMP) * (1 + GA3P_g / ALD_g_KmGA3P + DHAP_g / ALD_g_KmDHAP + Fru16BP_g / (ALD_g_KmFru16BP * (1 + ATP_g / ALD_g_KiATP + ADP_g / ALD_g_KiADP + AMP_g / ALD_g_KiAMP)) + GA3P_g * DHAP_g / (ALD_g_KmGA3P * ALD_g_KmDHAP) + Fru16BP_g * GA3P_g / (ALD_g_KmFru16BP * ALD_g_KiGA3P * (1 + ATP_g / ALD_g_KiATP + ADP_g / ALD_g_KiADP + AMP_g / ALD_g_KiAMP))))
   with ALD_g_Vmax = 560, ALD_g_KmFru16BP = 0.009, ALD_g_KiATP = 0.68, ALD_g_KiADP = 1.51, ALD_g_KiAMP = 3.65, ALD_g_Keq = 0.084, ALD_g_KmGA3P = 0.067, ALD_g_KmDHAP = 0.015, ALD_g_KiGA3P = 0.098
35. GAPDH_g: GA3P_g + NAD_g + Pi_g <=> NADH_g + _13BPGA_g
   modifiers: GA3P_g, NAD_g, _13BPGA_g, NADH_g
   rate = v2sub2prod(GAPDH_g_Vmax, GAPDH_g_Keq, GA3P_g, GAPDH_g_KmGA3P, NAD_g, GAPDH_g_KmNAD, _13BPGA_g, GAPDH_g_Km13BPGA, NADH_g, GAPDH_g_KmNADH)
   with GAPDH_g_Vmax = 720.9, GAPDH_g_Keq = 0.066, GAPDH_g_KmGA3P = 0.15, GAPDH_g_KmNAD = 0.45, GAPDH_g_Km13BPGA = 0.1, GAPDH_g_KmNADH = 0.02
36. GPO_c: Gly3P_c => DHAP_c
   modifier: Gly3P_c
   rate = v1sub(GPO_c_Vmax, Gly3P_c, GPO_c_KmGly3P)
   with GPO_c_Vmax = 368, GPO_c_KmGly3P = 1.7

Functions
- vAK(ADP, AMP, ATP, k1, k2) = k1 * ADP^2 - AMP * ATP * k2
- v2sub2prod(Vfmax, Keq, S1, Ks1, S2, Ks2, P1, Kp1, P2, Kp2) = Vfmax * S1 * S2 * (1 - P1 * P2 / (Keq * S1 * S2)) / (Ks1 * Ks2 * (1 + S1 / Ks1 + P1 / Kp1) * (1 + S2 / Ks2 + P2 / Kp2))
- v1sub(Vfmax, S, Ks) = Vfmax * S / (Ks * (1 + S / Ks))
- v2sub2prod_compinhib(Vfmax, Keq, S1, Ks1, S2, Ks2, P1, Kp1, P2, Kp2, I1, Ki1, I2, Ki2) = Vfmax * S1 * S2 * (1 - P1 * P2 / (Keq * S1 * S2)) / (Ks1 * Ks2 * (1 + S1 / Ks1 + P1 / Kp1) * (1 + S2 / Ks2 + P2 / Kp2 + I1 / Ki1 + I2 / Ki2))
- mass_action_rev(k1, S, k2, P) = k1 * S - k2 * P
- v1sub1prod(Vfmax, Keq, S, Ks, P, Kp) = Vfmax * S * (1 - P / (Keq * S)) / (Ks * (1 + S / Ks + P / Kp))
- mass_action_irrev(k, S) = k * S